MNXR135563: R07467

Reaction: AH2 (MNXM1102421) + campestanol (MNXM1371753) + O2 (MNXM735438) = A (MNXM35) + 6alpha-hydroxycampestanol (MNXM735260) + H2O (WATER)
Not balanced or not checked.
Compounds:
- AH2 (MNXM1102421; seedM:cpd11610)
- campestanol (MNXM1371753; chebi:36799), C28H50O, charge 0, SMILES CC(C)[C@H](C)CC[C@@H](C)[C@H]1CC[C@H]2[C@@H]3CC[C@H]4C[C@@H](O)CC[C@]4(C)[C@H]3CC[C@]12C
- O2 (MNXM735438; chebi:15379), O2, charge 0, SMILES O=O
- A (MNXM35; chebi:13193), H4*, charge 0, SMILES [H][*]([H])([H])[H]
- 6alpha-hydroxycampestanol (MNXM735260; chebi:20761), C28H50O2, charge 0, SMILES CC(C)[C@H](C)CC[C@@H](C)[C@H]1CC[C@H]2[C@@H]3C[C@H](O)[C@H]4C[C@@H](O)CC[C@]4(C)[C@H]3CC[C@]12C
- H2O (WATER; mnx:WATER), H2O, charge 0, SMILES [H]O[H]

The same reaction in each source database:
- ModelSEED rxn07299 (R07467): O2 + AH2 + Campestanol = H2O + A + 6alpha-Hydroxycampestanol
